MNXR158574: Carnitine O-Palmitoyltransferase

Reaction: (R)-carnitine + Heneicosanoyl Coenzyme A = CoA + Heneicosanoylcarnitine
Mass and charge balanced.

The same reaction in each source database:
- BiGG HMR_2699 (Carnitine O-Palmitoyltransferase): L-Carnitine + Heneicosanoyl Coenzyme A = Coenzyme A + Heneicosanoylcarnitine
- BiGG HMR_2701 (Carnitine O-Acetyltransferase): L-Carnitine + Heneicosanoyl Coenzyme A = Coenzyme A + Heneicosanoylcarnitine
